Organism: Mus musculus
Source: miRTarBase
Content: experimentally tested microRNA to target interactions; genes are those of the organism named

Weak evidence from HITS-CLIP聽, PMID 24038734 (1):
Atp9a

microRNA: hsa-miR-3614-3p
